MNXR142640: R group artificial flux

Reaction: 8 (7Z,10Z,13Z,16Z,19Z)-docosapentaenoyl-CoA [side 1] + 24 FADH2 [side 2] + 3 CoA [side 2] + 16 NADPH [side 2] = 24 FAD [side 2] + 11 R group 2 Coenzyme A [side 1] + 16 NADP(+) [side 2]
Not balanced or not checked. Transport between compartments.
Compounds:
- (7Z,10Z,13Z,16Z,19Z)-docosapentaenoyl-CoA (MNXM1104511; chebi:73870), C43H64N7O17P3S, charge -4, SMILES CC/C=C\C/C=C\C/C=C\C/C=C\C/C=C\CCCCCC(=O)SCCNC(=O)CCNC(=O)[C@H](O)C(C)(C)COP(=O)([O-])OP(=O)([O-])OC[C@H]1O[C@@H](N2C=NC3=C2N=CN=C3N)[C@H](O)[C@@H]1OP(=O)([O-])[O-]
- FADH2 (MNXM1105762; chebi:58307), C27H33N9O15P2, charge -2, SMILES CC1=CC2=C(C=C1C)N(C[C@H](O)[C@H](O)[C@H](O)COP(=O)([O-])OP(=O)([O-])OC[C@H]1O[C@@H](N3C=NC4=C3N=CN=C4N)[C@H](O)[C@@H]1O)C1=C(N2)C(=O)NC(=O)N1
- CoA (MNXM727276; chebi:57287), C21H32N7O16P3S, charge -4, SMILES CC(C)(COP(=O)([O-])OP(=O)([O-])OC[C@H]1O[C@@H](N2C=NC3=C2N=CN=C3N)[C@H](O)[C@@H]1OP(=O)([O-])[O-])[C@@H](O)C(=O)NCCC(=O)NCCS
- NADPH (MNXM738702; chebi:57783), C21H26N7O17P3, charge -4, SMILES NC(=O)C1=CN([C@@H]2O[C@H](COP(=O)([O-])OP(=O)([O-])OC[C@H]3O[C@@H](N4C=NC5=C4N=CN=C5N)[C@H](OP(=O)([O-])[O-])[C@@H]3O)[C@@H](O)[C@H]2O)C=CC1
- FAD (MNXM1364149; chebi:57692), C27H33N9O15P2, charge 0, SMILES CC1=CC2=C(C=C1C)N(C[C@H](O)[C@H](O)[C@H](O)COP(=O)(O)OP(=O)(O)OC[C@H]1O[C@@H](N3C=NC4=C3N=CN=C4N)[C@H](O)[C@@H]1O)C1=NC(=O)NC(=O)C1=N2
- R group 2 Coenzyme A (MNXM162348; biggM:R2coa_cho)
- NADP(+) (MNXM5; chebi:58349), C21H25N7O17P3, charge -3, SMILES NC(=O)C1=CC=C[N+]([C@@H]2O[C@H](COP(=O)([O-])OP(=O)([O-])OC[C@H]3O[C@@H](N4C=NC5=C4N=CN=C5N)[C@H](OP(=O)([O-])[O-])[C@@H]3O)[C@@H](O)[C@H]2O)=C1

The same reaction in each source database:
- BiGG ARTFR211_cho (R group artificial flux): 3 Flavin adenine dinucleotide oxidized [mitochondrion] + 2 Nicotinamide adenine dinucleotide phosphate [mitochondrion] + 1.375 R group 2 Coenzyme A [cytosol] = 0.375 Coenzyme A [mitochondrion] + 3 Flavin adenine dinucleotide reduced [mitochondrion] + 2 H+ [mitochondrion] + 2 Nicotinamide adenine dinucleotide phosphate - reduced [mitochondrion] + Clupanodonyl CoA [cytosol]
